enviPath rule Monoalkylthiol + disubstituted Sulfide + Thiol alkene + Monoalkylthiophosphate > Aldehyde + H2S + Aldehyde + Sulfide + Alcohol + Aldehyde + Thiophosphate: [H][#6:3](-[#1,#6:7])-[#16;v2:1]-[#1,#6,#15:2]>>[#1,#6:7]-[#6:3]=O.[H][#16;v2:1]-[#1,#6,#15:2]

[H][#6:3](-[#1,#6:7])-[#16;v2:1]-[#1,#6,#15:2]
[#1,#6:7]-[#6:3]=O.[H][#16;v2:1]-[#1,#6,#15:2]